Nrgn: innate immunity interactions
Curated in InnateDB. Organism: Mus musculus.

Egr2 interacts with Nrgn (physical association; Nrgn dna). chromatin immunoprecipitation assay, CD4-positive helper T cell, lymphoid tissue, PMID 23548837
Nrgn interacts with Tal1 (physical association; Nrgn dna). chromatin immunoprecipitation assay, hematopoietic progenitor cell, hematopoietic cell line, PMID 19346495